Pathway: dimethylallyl diphosphate biosynthesis
Organism: Neisseria meningitidis serogroup A / serotype 4A (strain DSM 15465 / Z2491)

Class: Isoprenoid biosynthesis

Sub-pathway: dimethylallyl diphosphate from (2E)-4-hydroxy-3-methylbutenyl diphosphate
Step 1 of 1: 4-hydroxy-3-methylbut-2-enyl diphosphate reductase, gene ispH (NMA0624), UniProt P65191, EC 1.17.7.4
  isopentenyl diphosphate + 2 oxidized [2Fe-2S]-[ferredoxin] + H2O = (2E)-4-hydroxy-3-methylbut-2-enyl diphosphate + 2 reduced [2Fe-2S]-[ferredoxin] + 2 H(+) [RHEA:24488]
  dimethylallyl diphosphate + 2 oxidized [2Fe-2S]-[ferredoxin] + H2O = (2E)-4-hydroxy-3-methylbut-2-enyl diphosphate + 2 reduced [2Fe-2S]-[ferredoxin] + 2 H(+) [RHEA:24825]
  Cofactors: [4Fe-4S] cluster
  Function: Catalyzes the conversion of 1-hydroxy-2-methyl-2-(E)-butenyl 4-diphosphate (HMBPP) into a mixture of isopentenyl diphosphate (IPP) and dimethylallyl diphosphate (DMAPP). Acts in the terminal step of the DOXP/MEP pathway for isoprenoid precursor biosynthesis.
  Evidence for the pathway: by sequence model
